Glycan: (Gal)2 (GlcNAc)4 (LFuc)1 (Man)3 (Neu5Ac)1
KEGG glycan G11998

Properties:
- Mass: 2078.9
- Composition: (Gal)2 (GlcNAc)4 (LFuc)1 (Man)3 (Neu5Ac)1

Cross-references:
- CCSD
- GlyTouCan: G26179TW
- JCGGDB: JCGG-STR015788
